Reaction: NADH + CO2 + H(+) + zymosterone = 3-dehydro-4alpha-methylzymosterol + O2 + NAD(+)
Mass and charge balanced.
Compounds:
- NADH (MNXM10; chebi:57945), C21H27N7O14P2, charge -2, SMILES NC(=O)C1=CN([C@@H]2O[C@H](COP(=O)([O-])OP(=O)([O-])OC[C@H]3O[C@@H](N4C=NC5=C4N=CN=C5N)[C@H](O)[C@@H]3O)[C@@H](O)[C@H]2O)C=CC1
- CO2 (MNXM13; chebi:16526), CO2, charge 0, SMILES O=C=O
- H(+) (MNXM1; mnx:PROTON), H, charge 1, SMILES [H+]
- zymosterone (MNXM733491; chebi:52386), C27H42O, charge 0, SMILES CC(C)=CCC[C@@H](C)[C@H]1CC[C@H]2C3=C(CC[C@]12C)[C@@]1(C)CCC(=O)C[C@@H]1CC3
- 3-dehydro-4alpha-methylzymosterol (MNXM1371246; chebi:136486), C28H44O, charge 0, SMILES CC(C)=CCC[C@@H](C)[C@H]1CC[C@H]2C3=C(CC[C@]12C)[C@@]1(C)CCC(=O)[C@@H](C)[C@@H]1CC3
- O2 (MNXM735438; chebi:15379), O2, charge 0, SMILES O=O
- NAD(+) (MNXM8; chebi:57540), C21H26N7O14P2, charge -1, SMILES NC(=O)C1=CC=C[N+]([C@@H]2O[C@H](COP(=O)([O-])OP(=O)([O-])OC[C@H]3O[C@@H](N4C=NC5=C4N=CN=C5N)[C@H](O)[C@@H]3O)[C@@H](O)[C@H]2O)=C1

The same reaction in each source database:
- BiGG: H+ + Nicotinamide adenine dinucleotide - reduced + CO2 CO2 + Zymosterol intermediate 2 C27H42O = Nicotinamide adenine dinucleotide + O2 O2 + 4 Methylzymosterol intermediate 2 C28H44O
- VMH: O2 + 4-Methylzymosterol intermediate 2 + Nicotinamide adenine dinucleotide => h + Carbon dioxide + Nicotinamide adenine dinucleotide - reduced + zymosterol intermediate 2

Names: C-4 methyl sterol oxidase

Source identifiers: BiGG C4STMO2r, VMH C4STMO2r
MetaNetX MNXR96420
